L-lysine biosynthesis via DAP pathway in Thermotoga petrophila (strain ATCC BAA-488 / DSM 13995 / JCM 10881 / RKU-1)

Class: Amino-acid biosynthesis

Sub-pathway: (S)-tetrahydrodipicolinate from L-aspartate
Step 3 of 4: 4-hydroxy-tetrahydrodipicolinate synthase, gene dapA (Tpet_1271), UniProt A5IM62, EC 4.3.3.7
  L-aspartate 4-semialdehyde + pyruvate = (2S,4S)-4-hydroxy-2,3,4,5-tetrahydrodipicolinate + H2O + H(+) [RHEA:34171]
  Location: Cytoplasm
  Function: Catalyzes the condensation of (S)-aspartate-beta-semialdehyde [(S)-ASA] and pyruvate to 4-hydroxy-tetrahydrodipicolinate (HTPA).
  Evidence for the pathway: by sequence model
Step 4 of 4: 4-hydroxy-tetrahydrodipicolinate reductase, gene dapB (Tpet_1272), UniProt A5IM63, EC 1.17.1.8
  (S)-2,3,4,5-tetrahydrodipicolinate + NAD(+) + H2O = (2S,4S)-4-hydroxy-2,3,4,5-tetrahydrodipicolinate + NADH + H(+) [RHEA:35323]
  (S)-2,3,4,5-tetrahydrodipicolinate + NADP(+) + H2O = (2S,4S)-4-hydroxy-2,3,4,5-tetrahydrodipicolinate + NADPH + H(+) [RHEA:35331]
  Location: Cytoplasm
  Evidence for the pathway: by sequence model

Sub-pathway: LL-2,6-diaminopimelate from (S)-tetrahydrodipicolinate (acetylase route)
Step 1 of 3: 2,3,4,5-tetrahydropyridine-2,6-dicarboxylate N-acetyltransferase, gene dapH (Tpet_1273), UniProt A5IM64, EC 2.3.1.89
  (S)-2,3,4,5-tetrahydrodipicolinate + acetyl-CoA + H2O = L-2-acetamido-6-oxoheptanedioate + CoA [RHEA:13085]
  Function: Catalyzes the transfer of an acetyl group from acetyl-CoA to tetrahydrodipicolinate.
  Evidence for the pathway: by sequence model
